Organism: Methanocaldococcus jannaschii (strain ATCC 43067 / DSM 2661 / JAL-1 / JCM 10045 / NBRC 100440) (Methanococcus jannaschii)

Sub-pathway: L-histidine from 5-phospho-alpha-D-ribose 1-diphosphate
Step 1 of 9: ATP phosphoribosyltransferase, gene hisG (MJ1204), UniProt Q58601, EC 2.4.2.17
  1-(5-phospho-beta-D-ribosyl)-ATP + diphosphate = 5-phospho-alpha-D-ribose 1-diphosphate + ATP [RHEA:18473]
  Cofactors: Mg(2+)
  Regulation: Feedback inhibited by histidine.
  Location: Cytoplasm
Step 2 of 9: Phosphoribosyl-ATP pyrophosphatase, gene hisE (MJ0302), UniProt Q57750, EC 3.6.1.31
  1-(5-phospho-beta-D-ribosyl)-ATP + H2O = 1-(5-phospho-beta-D-ribosyl)-5'-AMP + diphosphate + H(+) [RHEA:22828]
  Location: Cytoplasm
Step 3 of 9: Phosphoribosyl-AMP cyclohydrolase, gene hisI (MJ1430), UniProt Q58825, EC 3.5.4.19
  1-(5-phospho-beta-D-ribosyl)-5'-AMP + H2O = 1-(5-phospho-beta-D-ribosyl)-5-[(5-phospho-beta-D-ribosylamino)methylideneamino]imidazole-4-carboxamide [RHEA:20049]
  Cofactors: Mg(2+), Zn(2+)
  Location: Cytoplasm
  Evidence for the pathway: by sequence model
Step 4 of 9: 1-(5-phosphoribosyl)-5-[(5-phosphoribosylamino)methylideneamino] imidazole-4-carboxamide isomerase, gene hisA (MJ1532), UniProt Q58927, EC 5.3.1.16
  1-(5-phospho-beta-D-ribosyl)-5-[(5-phospho-beta-D-ribosylamino)methylideneamino]imidazole-4-carboxamide = 5-[(5-phospho-1-deoxy-D-ribulos-1-ylimino)methylamino]-1-(5-phospho-beta-D-ribosyl)imidazole-4-carboxamide [RHEA:15469]
  Location: Cytoplasm
Step 5 of 9: Imidazole glycerol phosphate synthase subunit HisF, gene hisF (MJ0411), UniProt Q57854, EC 4.3.2.10
  5-[(5-phospho-1-deoxy-D-ribulos-1-ylimino)methylamino]-1-(5-phospho-beta-D-ribosyl)imidazole-4-carboxamide + L-glutamine = D-erythro-1-(imidazol-4-yl)glycerol 3-phosphate + 5-amino-1-(5-phospho-beta-D-ribosyl)imidazole-4-carboxamide + L-glutamate + H(+) [RHEA:24793]
  Location: Cytoplasm
Step 5 of 9: Imidazole glycerol phosphate synthase subunit HisH, gene hisH (MJ0506), UniProt Q57929, EC 4.3.2.10, 3.5.1.2
  5-[(5-phospho-1-deoxy-D-ribulos-1-ylimino)methylamino]-1-(5-phospho-beta-D-ribosyl)imidazole-4-carboxamide + L-glutamine = D-erythro-1-(imidazol-4-yl)glycerol 3-phosphate + 5-amino-1-(5-phospho-beta-D-ribosyl)imidazole-4-carboxamide + L-glutamate + H(+) [RHEA:24793]
  L-glutamine + H2O = L-glutamate + NH4(+) [RHEA:15889]
  Location: Cytoplasm
  Function: IGPS catalyzes the conversion of PRFAR and glutamine to IGP, AICAR and glutamate. The HisH subunit catalyzes the hydrolysis of glutamine to glutamate and ammonia as part of the synthesis of IGP and AICAR. The resulting ammonia molecule is channeled to the active site of HisF (By similarity).
Step 6 of 9: Imidazoleglycerol-phosphate dehydratase, gene hisB (MJ0698), UniProt Q58109, EC 4.2.1.19
  D-erythro-1-(imidazol-4-yl)glycerol 3-phosphate = 3-(imidazol-4-yl)-2-oxopropyl phosphate + H2O [RHEA:11040]
  Location: Cytoplasm
  Evidence for the pathway: by sequence model
Step 7 of 9: Histidinol-phosphate aminotransferase, gene hisC (MJ0955), UniProt Q58365, EC 2.6.1.9
  L-histidinol phosphate + 2-oxoglutarate = 3-(imidazol-4-yl)-2-oxopropyl phosphate + L-glutamate [RHEA:23744]
  Cofactors: pyridoxal 5'-phosphate
Step 9 of 9: Histidinol dehydrogenase, gene hisD (MJ1456), UniProt Q58851, EC 1.1.1.23
  L-histidinol + 2 NAD(+) + H2O = L-histidine + 2 NADH + 3 H(+) [RHEA:20641]
  Cofactors: Zn(2+)

Pathway: L-histidine biosynthesis (amino-acid biosynthesis) in Methanocaldococcus jannaschii (strain ATCC 43067 / DSM 2661 / JAL-1 / JCM 10045 / NBRC 100440) (Methanococcus jannaschii).
